Causal activity model. Organism: Mus musculus.

1. activity of Fosl2 [mutant phenotype: PMID 28566276]
   occurs in: B cell [PMID 28566276]
   is causally upstream of or within gene expression [mutant phenotype: PMID 28566276]

2. activity of Fosl2 [mutant phenotype: PMID 28566276]
   occurs in: B cell [PMID 28566276]
   is causally upstream of or within response to interleukin-7 [mutant phenotype: PMID 28566276]

3. activity of Fosl2 [mutant phenotype: PMID 28566276]
   occurs in: bone marrow [PMID 28566276]
   is causally upstream of or within B cell proliferation [mutant phenotype: PMID 28566276]

4. activity of Fosl2 [mutant phenotype: PMID 28566276]
   occurs in: B cell [PMID 28566276]
   is causally upstream of or within regulation of transcription by RNA polymerase II [mutant phenotype: PMID 28566276]

5. activity of Fosl2 [mutant phenotype: PMID 28566276]
   occurs in: B cell [PMID 28566276]
   is causally upstream of or within B cell differentiation [mutant phenotype: PMID 28566276]

Gene products: Fosl2

Model: Fosl2 mouse PMID:28566276